Reaction: ATP + Mevalonate <-> ADP + Mevalonate 5-phosphate (SABIO-RK)

Homo sapiens: mevalonate kinase (EC 2.7.1.36).
  Mevalonate + ATP => ADP + Mevalonate 5-phosphate; rate law Michaelis-Menten; recombinant; pH 7, 25 °C; concentration(ATP) 0.005 M, Km(Mevalonate) 0.00015 ± 2.3e-05 M
  Mevalonate + ATP => Mevalonate 5-phosphate + ADP; rate law Michaelis-Menten; recombinant; pH 7, 25 °C; Km(ATP) 0.00044 ± 0.00019 M
  Mevalonate + ATP => Mevalonate 5-phosphate + ADP; rate law Competitive inhibition; recombinant; pH 7, 25 °C; Ki(Isopentenyl diphosphate) 1.6e-05 M, Km(ATP) 0.00044 ± 0.00019 M
  ATP + Mevalonate => Mevalonate 5-phosphate + ADP; rate law Competitive inhibition; recombinant; pH 7, 25 °C; Ki(Dimethylallyl diphosphate) 2e-05 M, Km(ATP) 0.00044 ± 0.00019 M
  Mevalonate + ATP => Mevalonate 5-phosphate + ADP; rate law Competitive inhibition; recombinant; pH 7, 25 °C; Ki(Geranyl diphosphate) 1.16e-07 M, Km(ATP) 0.00044 ± 0.00019 M
  ATP + Mevalonate => Mevalonate 5-phosphate + ADP; rate law Competitive inhibition; recombinant; pH 7, 25 °C; Km(ATP) 0.00044 ± 0.00019 M, Ki(trans,trans-Farnesyl diphosphate) 1.04e-07 ± 4.4e-08 M, concentration(trans,trans-Farnesyl diphosphate) 0 to 4.5e-07 M
  ATP + Mevalonate => ADP + Mevalonate 5-phosphate; rate law Competitive inhibition; recombinant; pH 7, 25 °C; concentration(Geranylgeranyl diphosphate) 0 to 8e-08 M, Ki(Geranylgeranyl diphosphate) 5.9e-08 ± 1.1e-08 M, Km(ATP) 0.00044 ± 0.00019 M
  ATP + Mevalonate => Mevalonate 5-phosphate + ADP; rate law Competitive inhibition; recombinant; pH 7, 25 °C; Km(ATP) 0.00044 ± 0.00019 M, Ki(Dolichyl phosphate) 8.3e-05 M
  Mevalonate + ATP => Mevalonate 5-phosphate + ADP; rate law Competitive inhibition; recombinant; pH 7, 25 °C; Km(ATP) 0.00044 ± 0.00019 M, Ki(Farnesol) 7.2e-05 M
  ATP + Mevalonate => ADP + Mevalonate 5-phosphate; rate law Michaelis-Menten; recombinant; pH 7, 30 °C; Km(Mevalonate) 2.4e-05 ± 3e-06 M, Vmax 0.0006167 ± 1.667e-05 mol s^-1 g^-1
  ATP + Mevalonate => Mevalonate 5-phosphate + ADP; rate law Michaelis-Menten; recombinant; pH 7, 30 °C; Kd(ATP) 4e-06 ± 5e-07 M, Km(ATP) 7.4e-05 ± 9e-06 M, Vmax 0.0006167 ± 1.667e-05 mol s^-1 g^-1
  ATP + Mevalonate => Mevalonate 5-phosphate + ADP; rate law Competitive inhibition; recombinant; pH 7, 30 °C; Km(ATP) 7.4e-05 ± 9e-06 M, concentration(ATP) 4e-05 to 0.0002 M, concentration(trans,trans-Farnesyl diphosphate) 0 to 1e-07 M, Ki(trans,trans-Farnesyl diphosphate) 1e-08 ± 1e-09 M, Vmax 0.0006167 ± 1.667e-05 mol s^-1 g^-1
Homo sapiens: mevalonate kinase (EC 2.7.1.36), MVK (Q03426). Source: Investigation of invariant serine/threonine residues in mevalonate kinase. Tests of the functional significance of a proposed substrate binding motif and a site implicated in human inherited disease (PMID 11278915).
  Mevalonate + ATP => Mevalonate 5-phosphate + ADP; inhibited by Adenosine 5'-O-[S-(acetamidoproxyl)-3-thiotriphosphate]
  Mevalonate + ATP => ADP + Mevalonate 5-phosphate; inhibited by Adenosine 5'-O-[S-(acetamidoproxyl)-3-thiotriphosphate]
  Mevalonate + ATP => Mevalonate 5-phosphate + ADP
  ATP + Mevalonate => Mevalonate 5-phosphate + ADP
  Mevalonate + ATP => ADP + Mevalonate 5-phosphate
  ATP + Mevalonate => ADP + Mevalonate 5-phosphate
  values for mutant S145A, pH 7.5, 30.0 °C: Km(ATP) 0.00015 M, Km(Mevalonate) 0.000253 M, kcat/Km(Mevalonate) 3.8e+04 M^-1 s^-1
  values for mutant S146A, pH 7.5, 30.0 °C: Km(ATP) 0.000408 M, Km(Mevalonate) 0.000506 M, kcat/Km(Mevalonate) 11.9 M^-1 s^-1
  values for mutant S201A, pH 7.5, 30.0 °C: Km(ATP) 0.000505 M, Km(Mevalonate) 0.002512 M, kcat/Km(Mevalonate) 2e+04 M^-1 s^-1
  values for mutant T243A, pH 7.5, 30.0 °C: Km(ATP) 0.000383 M, Km(Mevalonate) 0.000467 M, kcat/Km(Mevalonate) 2.2e+04 M^-1 s^-1
Homo sapiens: mevalonate kinase (EC 2.7.1.36), MVK (Q03426). Source: Staphylococcus aureus mevalonate kinase: isolation and characterization of an enzyme of the isoprenoid biosynthetic pathway (PMID 14679225).
  Mevalonate + ATP => ADP + Mevalonate 5-phosphate; cofactor Mg2+, Mn2+, trans,trans-Farnesyl diphosphate; rate law Competitive inhibition; pH 7.5, 30 °C; concentration(ATP) 0.0001 to 0.00125 M, Ki(trans,trans-Farnesyl diphosphate) 3.5e-08 ± 1.1e-08 M, concentration(trans,trans-Farnesyl diphosphate) 5e-08 to 2e-07 M
  Mevalonate + ATP => ADP + Mevalonate 5-phosphate; cofactor Mn2+, Farnesyl thiodiphosphate, Mg2+; rate law Competitive inhibition; pH 7.5, 30 °C; concentration(Farnesyl thiodiphosphate) 4e-08 to 1e-07 M, concentration(ATP) 0.0002 to 0.00125 M, Ki(Farnesyl thiodiphosphate) 2.9e-08 ± 7e-09 M
Homo sapiens: mevalonate kinase (EC 2.7.1.36), MVK (Q03426). Source: Identification of an active site alanine in mevalonate kinase through characterization of a novel mutation in mevalonate kinase deficiency (PMID 9334262).
  ATP + Mevalonate => ADP + Mevalonate 5-phosphate; tissue lymphoblastoid cell line; recombinant; pH 7, 25 °C; Vmax 0.0002267 ± 2.333e-05 mol s^-1 g^-1, concentration(ATP) 0 to 0.004 M, concentration(Mevalonate 5-phosphate) 0 to 0.003 M, Km(Mevalonate 5-phosphate) 0.00015 ± 2.3e-05 M, Km(ATP) 0.00044 ± 0.00019 M
  ATP + Mevalonate => ADP + Mevalonate 5-phosphate; tissue lymphoblastoid cell line
  ATP + Mevalonate => Mevalonate 5-phosphate + ADP; tissue lymphoblastoid cell line
  Mevalonate + ATP => Mevalonate 5-phosphate + ADP; tissue lymphoblastoid cell line; Km(Mevalonate 5-phosphate) 0.000151 ± 1.6e-05 M, concentration(ATP) 0 to 0.004 M, Km(ATP) 0.000283 ± 1.7e-05 M, concentration(Mevalonate 5-phosphate) 0 to 0.003 M, Vmax 3.583e-08 ± 5.833e-09 mol s^-1 g^-1
  Mevalonate + ATP => ADP + Mevalonate 5-phosphate; tissue lymphoblastoid cell line
Methanocaldococcus jannaschii: mevalonate kinase (EC 2.7.1.36).
  Mevalonate + ATP => ADP + Mevalonate 5-phosphate; rate law Michaelis-Menten; recombinant; pH 8, 70 °C; Km(Mevalonate) 6.85e-05 ± 9e-06 M, concentration(unknown compound) 0.0002 mg/ml, concentration(ATP) 0.004 M, concentration(Mevalonate) 3e-05 to 0.005 M, Vmax 0.00645 ± 0.0005 mol s^-1 g^-1
  ATP + Mevalonate => Mevalonate 5-phosphate + ADP; rate law Michaelis-Menten; recombinant; pH 8, 70 °C; concentration(unknown compound) 0.0001 mg/ml, concentration(Mevalonate) 0.003 M, Km(ATP) 9.2e-05 ± 1.1e-05 M, Vmax 0.00645 ± 0.0005 mol s^-1 g^-1, concentration(ATP) 5e-05 to 0.001 M
Rattus norvegicus: mevalonate kinase (EC 2.7.1.36), Mvk (P17256). Source: Staphylococcus aureus mevalonate kinase: isolation and characterization of an enzyme of the isoprenoid biosynthetic pathway (PMID 14679225).
  Mevalonate + ATP => ADP + Mevalonate 5-phosphate; cofactor Mn2+, trans,trans-Farnesyl diphosphate, Mg2+; rate law Competitive inhibition; pH 7.5, 30 °C; Ki(trans,trans-Farnesyl diphosphate) 3.48e-07 ± 1.42e-07 M, concentration(ATP) 0.0001 to 0.00125 M, concentration(trans,trans-Farnesyl diphosphate) 1e-07 to 1e-06 M
  Mevalonate + ATP => Mevalonate 5-phosphate + ADP; cofactor Farnesyl thiodiphosphate, Mg2+, Mn2+; rate law Competitive inhibition; pH 7.5, 30 °C; concentration(ATP) 0.0002 to 0.00125 M, concentration(Farnesyl thiodiphosphate) 4e-07 to 1e-06 M, Ki(Farnesyl thiodiphosphate) 4.73e-07 ± 6.3e-08 M
Rattus norvegicus: mevalonate kinase (EC 2.7.1.36), Mvk (P17256). Source: Purification and regulation of mevalonate kinase from rat liver (PMID 2153681).
  Mevalonate + ATP => Mevalonate 5-phosphate + ADP; tissue liver; concentration(Mevalonate) 0.003 M, specific enz. activity 0.00049 ± 5e-05 mol s^-1 g^-1, concentration(ATP) 0.002 M
  Mevalonate + ATP => ADP + Mevalonate 5-phosphate; tissue liver; inhibited by trans,trans-Farnesyl diphosphate; IC50(trans,trans-Farnesyl diphosphate) 5e-06 M, concentration(Mevalonate) 0.003 M, concentration(ATP) 0.002 M
  Mevalonate + ATP => ADP + Mevalonate 5-phosphate; tissue liver; inhibited by trans,trans-Farnesyl diphosphate; rate law Inhibition; pH 7, 25 °C; concentration(trans,trans-Farnesyl diphosphate) 0 to 6e-06 M, Ki(trans,trans-Farnesyl diphosphate) 2.5e-06 M, concentration(ATP) 0.0002 to 0.002 M, concentration(Mevalonate) 0.003 M
  ATP + Mevalonate => ADP + Mevalonate 5-phosphate; tissue liver; rate law Michaelis-Menten; pH 7, 25 °C; concentration(unknown compound) 0.0017 mg/ml, concentration(ATP) 0.002 M, Km(Mevalonate) 0.000271 ± 3e-05 M, concentration(Mevalonate) 3e-05 to 0.0004 M
  ATP + Mevalonate => ADP + Mevalonate 5-phosphate; tissue liver; rate law Michaelis-Menten; pH 7, 25 °C; concentration(ATP) 0.0001 to 0.002 M, concentration(Mevalonate) 0.001 M, Km(ATP) 0.000271 ± 3e-05 M, concentration(unknown compound) 0.00074 mg/ml
Rattus norvegicus: mevalonate kinase (EC 2.7.1.36), Mvk (P17256). Source: Identification and functional characterization of an active-site lysine in mevalonate kinase (PMID 9038186).
  ATP + Mevalonate => Mevalonate 5-phosphate + ADP; recombinant; pH 7, 30 °C; Vmax 0.0005033 ± 9.5e-05 mol s^-1 g^-1, Kd(ATP) 1.94e-06 ± 3.9e-07 M, Km(Mevalonate) 0.000288 ± 2.2e-05 M
  ATP + Mevalonate => Mevalonate 5-phosphate + ADP; recombinant; pH 7, 30 °C; Kd(ATP) 1.94e-06 ± 3.9e-07 M, Vmax 0.02067 ± 0.001 mol s^-1 g^-1, Km(ATP) 0.000288 ± 2.2e-05 M
  ATP + Mevalonate => ADP + Mevalonate 5-phosphate; Kd(ATP) 0.00011 ± 1.3e-05 M, Km(Mevalonate) 0.00288 ± 0.00025 M, Vmax 8.933e-06 ± 3.333e-07 mol s^-1 g^-1
  ATP + Mevalonate => ADP + Mevalonate 5-phosphate; Km(ATP) 0.000166 ± 3.3e-05 M, Vmax 8.933e-06 ± 3.333e-07 mol s^-1 g^-1, Kd(ATP) 0.00011 ± 1.3e-05 M
Staphylococcus aureus: mevalonate kinase (EC 2.7.1.36), mvaK1 (Q9FD85). Source: Staphylococcus aureus mevalonate kinase: isolation and characterization of an enzyme of the isoprenoid biosynthetic pathway (PMID 14679225).
  Mevalonate + ATP => Mevalonate 5-phosphate + ADP; cofactor Mn2+, Mg2+; rate law Michaelis-Menten; recombinant; pH 7.5, 30 °C; Km(ATP) 0.000339 ± 2.3e-05 M, concentration(ATP) 2e-05 to 0.005 M, concentration(Mevalonate) 0.00044 M
  ATP + Mevalonate => Mevalonate 5-phosphate + ADP; cofactor Mg2+, Mn2+; rate law Michaelis-Menten; recombinant; pH 7.5, 30 °C; concentration(ATP) 2e-05 to 0.005 M, Km(ATP) 0.000136 M, concentration(Mevalonate) 2e-05 to 0.0006 M, Km(Mevalonate) 3.5e-05 M
  ATP + Mevalonate => ADP + Mevalonate 5-phosphate; cofactor Mn2+, Mg2+; rate law Michaelis-Menten; recombinant; pH 7.5, 30 °C; concentration(Mevalonate) 2e-05 to 0.0006 M, Km(Mevalonate) 4.1e-05 ± 3e-06 M, concentration(ATP) 0.005 M
  ATP + Mevalonate => ADP + Mevalonate 5-phosphate; cofactor Mg2+, Mn2+; rate law Mixed inhibition; recombinant; pH 7.5, 30 °C; Ki(Mevalonate 5-phosphate) 0.00443 M, concentration(Mevalonate) 9.2e-05 M, Ki(Mevalonate 5-phosphate) 0.00198 M
  Mevalonate + ATP => Mevalonate 5-phosphate + ADP; cofactor Mg2+, Mn2+; rate law Mixed inhibition; recombinant; pH 7.5, 30 °C; concentration(ATP) 0.000139 M, Ki(Mevalonate 5-phosphate) 0.00223 M, Ki(Mevalonate 5-phosphate) 0.00287 M
  ATP + Mevalonate => ADP + Mevalonate 5-phosphate; cofactor Mg2+, Mn2+; rate law Uncompetitive inhibition; recombinant; pH 7.5, 30 °C; Ki(Mevalonate 5-phosphate) 0.00156 M, concentration(ATP) 0.0075 M
  ATP + Mevalonate => ADP + Mevalonate 5-phosphate; cofactor trans,trans-Farnesyl diphosphate, Mg2+, Mn2+; rate law Competitive inhibition; recombinant; pH 7.5, 30 °C; concentration(ATP) 0.0001 to 0.00125 M, concentration(trans,trans-Farnesyl diphosphate) 1.5e-05 to 6e-05 M, Ki(trans,trans-Farnesyl diphosphate) 4.6e-05 ± 6e-06 M
  ATP + Mevalonate => Mevalonate 5-phosphate + ADP; cofactor Mn2+, Farnesyl thiodiphosphate, Mg2+; rate law Competitive inhibition; recombinant; pH 7.5, 30 °C; Ki(Farnesyl thiodiphosphate) 4.5e-05 ± 9e-06 M, concentration(ATP) 0.0002 to 0.00125 M, concentration(Farnesyl thiodiphosphate) 2.45e-05 to 7.35e-05 M